Asbestos, Amosite
Homo sapiens, Comparative Toxicogenomics Database, MeSH D017639

Asbestos, Amosite results in decreased methylation of promoter:
- LMTK1, ABR, ANKRD11, ANKRD30A, ANKRD52, ANO1, ARHGEF17, ARHGEF18, ARHGEF4, AURKC, BARX1, BEST1, BEST4, BSX, CAMK4, CDH16, CDH22, CDH3, CDH6, CDH7, CDK18, CDX2, DCLK1, DLX4, DMPK, EMX1, EN2, ERN2, EVX1, EVX2, FARP1, FAT3, FOXD2, FOXE3, FOXG1, FOXI1, FOXI2, FOXK1, FOXL1, FOXN3, FXYD1, FXYD6, GAK, GSC2, GTF2IRD1, HLX, HOXA10, HOXA11, HOXA13, HOXA3, HOXA4, HOXA6, HOXA9, HOXB1, HOXB3, HOXB5, HOXB6, HOXB7, HOXB8, HOXB9, HOXC11, HOXC4, HOXC5, HOXD11, HOXD12, HOXD4, HOXD8, HSF4, IRX6, ISL2, LBX2, LHX2, LHX3, LHX6, LHX8, LMX1A, LTK, MAP3K12, MAP3K6, MCF2L, MKNK2, MYLK3, NFIX, NFKBID, NGEF, NKX6-2, NOTO, ONECUT1, OTP, PCDH15, PCDH8, PCDHA1, PCDHA10, PCDHA11, PCDHA13, PCDHA3, PCDHA5, PCDHA6, PCDHA7, PCDHA8, PCDHAC1, PCDHAC2, PCDHGA10, PCDHGA11, PCDHGA12, PCDHGA3, PCDHGA4, PCDHGA5, PCDHGA6, PCDHGA7, PCDHGA8, PCDHGB2, PCDHGB4, PCDHGB7, PCDHGC4, PLEKHG4B, PLEKHG5, POU2F2, PRKAA2, PRRX2, RIPK3, SATB2, SGK1, TBR1, TBX4, TIAM2, TLX2, TTYH1, TTYH2, TTYH3, UBP1, VAX1, VAX2, VENTX, VRK3, VSX1, VSX2, WNK4, WNT10A, WNT11, WNT5B, WNT7A (PMID 29626692)

Asbestos, Amosite results in increased methylation of promoter:
- ABCG2, ARRDC3, ATG16L2, CNOT9, CXXC1, DENND3, RUMY1, FCSK, IQUB, LSM14B, MCM3AP, RNF146, SBDS, SERAC1, USP37, ZZZ3 (PMID 29626692)

Asbestos, Amosite results in increased expression of mRNA:
- DDIT3, ERN1, HSPA5 (PMID 23885834)
- IL1B, TNF (PMID 8473757)
- TP53 (PMID 16357363)

Asbestos, Amosite results in increased methylation of gene:
- HPCAL1, KLF3, KLK3, PRSS3 (PMID 32062310)

Asbestos, Amosite results in increased activity of protein:
- CASP3 (PMID 11329530)
- CASP9 (PMID 12540492)
- PARP1 (PMID 11217149)

Asbestos, Amosite results in increased expression of protein:
- ERN1, HSPA5 (PMID 23885834)
- TP53 (PMID 16357363)

Asbestos, Amosite affects the localization of protein:
- BAX, TP53 (PMID 16357363)

Asbestos, Amosite results in increased secretion of protein:
- IL1B, TNF (PMID 8473757)

Asbestos, Amosite results in decreased methylation of gene:
- CDKN1A (PMID 30990028)

Asbestos, Amosite results in decreased expression of protein:
- COX4I1 (PMID 23885834)

Asbestos, Amosite results in decreased phosphorylation of protein:
- EGFR (PMID 15626777)

Asbestos, Amosite results in decreased activity of protein:
- G6PD (PMID 14613721)

Asbestos, Amosite results in increased expression of protein alternative form:
- XBP1 (PMID 23885834)

Interactions in context:
- pifithrin inhibits the reaction [Asbestos, Amosite affects the localization of BAX protein] (PMID 16357363)
- BCL2L1 protein inhibits the reaction [Asbestos, Amosite results in increased expression of ERN1 protein] (PMID 23885834)
- BCL2L1 protein inhibits the reaction [Asbestos, Amosite results in increased expression of XBP1 protein alternative form] (PMID 23885834)
- Phytic Acid inhibits the reaction [Asbestos, Amosite results in increased activity of CASP3 protein] (PMID 11329530)
- Sodium Benzoate inhibits the reaction [Asbestos, Amosite results in increased activity of CASP3 protein] (PMID 11329530)
- 4,4'-Diisothiocyanostilbene-2,2'-Disulfonic Acid inhibits the reaction [Asbestos, Amosite results in increased activity of CASP9 protein] (PMID 14766669)
- Deferoxamine inhibits the reaction [Asbestos, Amosite results in increased activity of CASP9 protein] (PMID 12540492, 14766669)
- Phytic Acid inhibits the reaction [Asbestos, Amosite results in increased activity of CASP9 protein] (PMID 12540492, 14766669)
- Sodium Benzoate inhibits the reaction [Asbestos, Amosite results in increased activity of CASP9 protein] (PMID 12540492)
- CAT protein inhibits the reaction [Asbestos, Amosite results in increased activity of PARP1 protein] (PMID 11217149)
- 4-phenylbutyric acid inhibits the reaction [Asbestos, Amosite results in increased expression of ERN1 protein] (PMID 23885834)
- EUK-134 inhibits the reaction [Asbestos, Amosite results in increased expression of ERN1 protein] (PMID 23885834)
- Glutathione inhibits the reaction [Asbestos, Amosite results in decreased activity of G6PD protein] (PMID 14613721)
- 3-aminobenzamide inhibits the reaction [Asbestos, Amosite results in increased activity of PARP1 protein] (PMID 11217149)
- Phytic Acid inhibits the reaction [Asbestos, Amosite results in increased activity of PARP1 protein] (PMID 11217149)
- [Smoke analog co-treated with Asbestos, Amosite] results in increased activity of PARP1 protein (PMID 11217149)
- [Asbestos, Amosite co-treated with TNF protein] results in increased activity of SOD2 protein (PMID 8817062)
- [Asbestos, Amosite co-treated with TNF protein] results in increased expression of SOD2 mRNA (PMID 8817062)
- [Asbestos, Amosite co-treated with TNF protein] results in increased metabolism of Adenosine Triphosphate (PMID 8817062)
- [Asbestos, Amosite co-treated with TNF protein] results in increased susceptibility to Vitamin K 3 (PMID 8817062)
- Vitamin K 3 promotes the reaction [[Asbestos, Amosite co-treated with TNF protein] results in increased metabolism of Adenosine Triphosphate] (PMID 8817062)
- Deferoxamine inhibits the reaction [Asbestos, Amosite results in increased expression of TP53 mRNA] (PMID 16357363)
- Phytic Acid inhibits the reaction [Asbestos, Amosite results in increased expression of TP53 mRNA] (PMID 16357363)
- Phytic Acid inhibits the reaction [Asbestos, Amosite results in increased expression of TP53 protein] (PMID 16357363)
- pifithrin inhibits the reaction [Asbestos, Amosite affects the localization of TP53 protein] (PMID 16357363)
- pifithrin inhibits the reaction [Asbestos, Amosite results in increased expression of TP53 protein] (PMID 16357363)
- Sodium Benzoate inhibits the reaction [Asbestos, Amosite results in increased expression of TP53 mRNA] (PMID 16357363)
- TP53 protein results in increased susceptibility to Asbestos, Amosite (PMID 16357363)
- Asbestos, Amosite results in increased expression of and affects the splicing of XBP1 mRNA (PMID 23885834)

Effects on cell and tissue processes:
- 1,3-dimethylthiourea inhibits the reaction [Asbestos, Amosite results in increased apoptotic process], in Lung, Cell Line, Tumor (PMID 11329530)
- 4,4'-Diisothiocyanostilbene-2,2'-Disulfonic Acid inhibits the reaction [Asbestos, Amosite results in increased apoptotic process], in Lung, Cell Line, Tumor (PMID 14766669)
- acetyl-aspartyl-glutamyl-valyl-aspartal analog inhibits the reaction [Asbestos, Amosite results in increased apoptotic process], in Lung, Cell Line, Tumor (PMID 11329530)
- Asbestos, Amosite results in increased apoptotic process, in Lung, Cell Line, Tumor (PMID 11329530, 14766669)
- Asbestos, Amosite results in increased apoptotic process, in Lung, Cell Line, Transformed (PMID 11329530)
- aspartyl-glutamyl-valyl-aspartal inhibits the reaction [Asbestos, Amosite results in increased apoptotic process], in Lung, Cell Line, Tumor (PMID 11329530)
- Deferoxamine inhibits the reaction [Asbestos, Amosite results in increased apoptotic process], in Lung, Cell Line, Tumor (PMID 11329530)
- [Phytic Acid co-treated with Sodium Benzoate] inhibits the reaction [Asbestos, Amosite results in increased apoptotic process], in Lung, Cell Line, Tumor (PMID 11329530)
- Phytic Acid inhibits the reaction [Asbestos, Amosite results in increased apoptotic process], in Lung, Cell Line, Tumor (PMID 11329530)
- Salicylic Acid inhibits the reaction [Asbestos, Amosite results in increased apoptotic process], in Lung, Cell Line, Tumor (PMID 11329530)
- Sodium Benzoate inhibits the reaction [Asbestos, Amosite results in increased apoptotic process], in Lung, Cell Line, Tumor (PMID 11329530)
- 3-aminobenzamide inhibits the reaction [Asbestos, Amosite results in increased cell death], in Lung, Cell Line, Tumor (PMID 11217149)
- Asbestos, Amosite results in increased cell death, in Lung, Cell Line, Tumor (PMID 11217149)
- Asbestos, Amosite results in increased cellular response to DNA damage stimulus, in Lung, Cell Line, Tumor (PMID 12540492, 14766669)
- Asbestos, Amosite results in increased cellular response to DNA damage stimulus, in Bronchi, Epithelial Cells, Cell Line (PMID 29626692)
- BCL2L1 protein inhibits the reaction [Asbestos, Amosite results in increased cellular response to DNA damage stimulus], in Lung, Cell Line, Tumor (PMID 12540492)
- Deferoxamine inhibits the reaction [Asbestos, Amosite results in increased cellular response to DNA damage stimulus], in Lung, Cell Line, Tumor (PMID 14766669)
- Asbestos, Amosite results in increased DNA methylation on cytosine within a CG sequence, in Bronchi, Epithelial Cells, Cell Line (PMID 32062310)
- Asbestos, Amosite results in decreased DNA replication, in Pleura, Epithelial Cells (PMID 1323425)
- Asbestos, Amosite affects gene expression, in Respiratory System, Epithelial Cells (PMID 20855422)
- Asbestos, Amosite results in decreased glutathione biosynthetic process, in Lung, Cell Line, Tumor (PMID 14613721, 14766669)
- Asbestos, Amosite results in increased hypermethylation of CpG island, in Bronchi, Epithelial Cells, Cell Line (PMID 29626692)
- Asbestos, Amosite results in increased hypomethylation of CpG island, in Bronchi, Epithelial Cells, Cell Line (PMID 29626692)
- Asbestos, Amosite results in increased inflammatory response, in Respiratory System, Epithelial Cells (PMID 20855422)
- Asbestos, Amosite results in increased lipid catabolic process, in Lung, Cell Line, Tumor (PMID 14613721)
- Asbestos, Amosite results in decreased pentose-phosphate shunt, in Lung, Cell Line, Tumor (PMID 14613721)
- [Asbestos, Amosite co-treated with TNF protein] results in decreased plasma membrane organization, in Pleura, Epithelial Cells, Cell Line, Transformed (PMID 8817062)
- Asbestos, Amosite results in increased plasma membrane organization, in Pleura, Epithelial Cells, Cell Line, Transformed (PMID 8817062)
- Asbestos, Amosite results in increased positive regulation of apoptotic DNA fragmentation, in Lung, Cell Line, Tumor (PMID 23885834)
- BCL2L1 protein inhibits the reaction [Asbestos, Amosite results in increased positive regulation of apoptotic DNA fragmentation], in Lung, Cell Line, Tumor (PMID 23885834)
- EUK-134 inhibits the reaction [Asbestos, Amosite results in increased positive regulation of apoptotic DNA fragmentation], in Lung, Cell Line, Tumor (PMID 23885834)
- Asbestos, Amosite results in increased positive regulation of reactive oxygen species biosynthetic process, in Bronchi, Epithelial Cells, Cells, Cultured (PMID 24401117)
- [Asbestos, Amosite results in increased positive regulation of reactive oxygen species biosynthetic process] which results in increased abundance of Hydroxyl Radical, in Bronchi, Epithelial Cells, Cells, Cultured (PMID 24401117)
- Asbestos, Amosite results in increased positive regulation of release of sequestered calcium ion into cytosol, in Lung, Cell Line, Tumor (PMID 23885834)
- BCL2L1 protein inhibits the reaction [Asbestos, Amosite results in increased positive regulation of release of sequestered calcium ion into cytosol], in Lung, Cell Line, Tumor (PMID 23885834)
- EUK-134 inhibits the reaction [Asbestos, Amosite results in increased positive regulation of release of sequestered calcium ion into cytosol], in Lung, Cell Line, Tumor (PMID 23885834)
- Asbestos, Amosite affects reactive oxygen species biosynthetic process, in Leukocytes (PMID 11896666)
- Asbestos, Amosite results in increased reactive oxygen species biosynthetic process, in Lung, Cell Line, Tumor (PMID 14766669)
- 4,4'-Diisothiocyanostilbene-2,2'-Disulfonic Acid inhibits the reaction [Asbestos, Amosite affects regulation of mitochondrial membrane potential], in Lung, Cell Line, Tumor (PMID 14766669)
- Asbestos, Amosite affects regulation of mitochondrial membrane potential, in Lung, Cell Line, Tumor (PMID 12540492, 14766669)
- BCL2L1 protein inhibits the reaction [Asbestos, Amosite affects regulation of mitochondrial membrane potential], in Lung, Cell Line, Tumor (PMID 12540492)
- Deferoxamine inhibits the reaction [Asbestos, Amosite affects regulation of mitochondrial membrane potential], in Lung, Cell Line, Tumor (PMID 12540492)
- Phytic Acid inhibits the reaction [Asbestos, Amosite affects regulation of mitochondrial membrane potential], in Lung, Cell Line, Tumor (PMID 12540492)
- Sodium Benzoate inhibits the reaction [Asbestos, Amosite affects regulation of mitochondrial membrane potential], in Lung, Cell Line, Tumor (PMID 12540492)
- Asbestos, Amosite results in increased release of cytochrome c from mitochondria, in Lung, Cell Line, Tumor (PMID 12540492)
